Oprl1 (opioid related nociceptin receptor 1)
Rattus norvegicus, PhosphoSitePlus regulatory sites

Protein type: GPCR, family 1; Membrane protein, integral; Membrane protein, multi-pass; Receptor, GPCR
UniProt: P35370

Modified sites with a known effect (2):
- S334 phosphorylation: FRKFCCAsSLHREMQ | function: activity, induced; receptor desensitization, altered | PMID 16019191
- S335 phosphorylation: RKFCCASsLHREMQV | function: activity, induced; receptor desensitization, altered | PMID 16019191
